EC 2.7.1.229: deoxyribokinase (BRENDA)
KEGG pathways: Pentose phosphate pathway
MetaCyc pathways: 2-deoxy-D-ribose degradation I

Schimmel, S.; Hoffee, P.; Horecker, B. Deoxyribokinase from Salmonella typhimurium. Purification and properties (1974), Arch. Biochem. Biophys., 164, 560-570 .
Organisms: Salmonella enterica subsp. enterica serovar Typhimurium
Substrates and products: ATP + 2-deoxy-D-ribitol -> ADP + 2-deoxy-D-ribitol 5-phosphate; ATP + 2-deoxy-D-ribose -> ADP + 2-deoxy-D-ribose 5-phosphate; ATP + D-ribose -> ADP + D-ribose 5-phosphate; dATP + 2-deoxy-D-ribose -> dADP + 2-deoxy-D-ribose 5-phosphate; dGTP + 2-deoxy-D-ribose -> dGDP + 2-deoxy-D-ribose 5-phosphate; GTP + 2-deoxy-D-ribose -> GDP + 2-deoxy-D-ribose 5-phosphate; ITP + 2-deoxy-D-ribose -> IDP + 2-deoxy-D-ribose 5-phosphate; no substrates: D- and L-arabinose, D- and L-xylose, D-lyxose, D-glucose, D-galactose, D-mannose, D-altrose, D-fructose, D-erythrose, 2-deoxy-L-ribose, 2-deoxy-D-glucose, 2-deoxy-D-galactose, D-ribulose, sorbitol, xylitol, ribitol, L-arabitol, erythritol, glycerol, and beta-hydroxypropionaldehyde
Metals and ions: enzyme has an absolute requirement for divalent cations; NH4+ (0.5 M, 2.9fold increase in activity at pH 7.5)
Inhibitors (-): Li+; Na+
KM: 0.1 mM for 2-deoxy-D-ribose (pH 7.5, temperature not specified in the publication); 0.5 mM for ATP (pH 7.5, temperature not specified in the publication)
Specific activity: 70 µmol/min/mg (presence of 0.5 M NH4+, pH 7.5, temperature not specified in the publication)
Subunits: dimer (2 * 33500, SDS-PAGE)
Molecular weight: 67800 Da (gel filtration)
pH optimum: 6.8-7.2
Purification: purification from deoxyribose-grown cells

Tourneux, L.; Bucurenci, N.; Saveanu, C.; Kaminski, P.A.; Bouzon, M.; Pistotnik, E.; Namane, A.; Marliere, P.; Barzu, O.; Li De La Sierra, I.; Neuhard, J.; Gilles, A.M. Genetic and biochemical characterization of Salmonella enterica serovar Typhi deoxyribokinase (2000), J. Bacteriol., 182, 869-873 .
Organisms: Salmonella enterica subsp. enterica serovar Typhi, Salmonella enterica subsp. enterica serovar Typhi Ty2
Natural substrates and products: ATP + 2-deoxy-D-ribose -> ADP + 2-deoxy-D-ribose 5-phosphate [Salmonella enterica subsp. enterica serovar Typhi, Salmonella enterica subsp. enterica serovar Typhi Ty2]
Substrates and products: ATP + D-ribose -> ADP + D-ribose 5-phosphate [Salmonella enterica subsp. enterica serovar Typhi, Salmonella enterica subsp. enterica serovar Typhi Ty2]
KM: 0.1 mM for 2-deoxy-D-ribose (wild-type, pH 7.4, 30°C) [Salmonella enterica subsp. enterica serovar Typhi]; 2 mM for D-ribose (wild-type, pH 7.4, 30°C) [Salmonella enterica subsp. enterica serovar Typhi]
Variants: M10N (mutation to the coresponding residue of ribokinase, decreases the Vmax of deoxyribokinase by a factor of 2.5 and increases the Km for deoxyribose by a factor of 70, compared to the parent enzyme) [Salmonella enterica subsp. enterica serovar Typhi]
Subunits: x * 33228, mass spectrometry, x * 33229, calulated from sequence [Salmonella enterica subsp. enterica serovar Typhi]
Cloning: expression in Escherichia coli [Salmonella enterica subsp. enterica serovar Typhi]

Christensen, M.; Borza, T.; Dandanell, G.; Gilles, A.M.; Barzu, O.; Kelln, R.A.; Neuhard, J. Regulation of expression of the 2-deoxy-D-ribose utilization regulon, deoQKPX, from Salmonella enterica serovar typhimurium (2003), J. Bacteriol., 185, 6042-6050 .
Organisms: Salmonella enterica subsp. enterica serovar Typhimurium
Function: physiological function (enzyme is encoded by deoK in the deoKPX operon, with deoP encoding a permease and deoQ encoding a regulatory protein of the deoR family. Both a functional deoP gene and a functional deoX gene are required for optimal utilization of deoxyribose. Transcription of deoKPX but not of deoQ is regulated by catabolite repression)
Cloning: expression in Escherichia coli
Names used: deoK

Ginsburg, A. A deoxyribokinase from Lactobacillus plantarum (1959), J. Biol. Chem., 234, 481-487 .
Organisms: Lactiplantibacillus plantarum
Substrates and products: ATP + 2-deoxy-D-ribose -> ADP + 2-deoxy-D-ribose 5-phosphate; ATP + D-ribose -> ADP + D-ribose 5-phosphate; ATP + D-xylulose -> ADP + D-xylulose 5-phosphate; no substrates: D,L-arabinose, D-xylose, D-fructose, D,L-ribulose, L-xylulose
Specific activity: 77 µmol/min/mg (substrate D-ribose, pH 7.4, temperature not specified in the publication); 89 µmol/min/mg (substrate 2-deoxy-D-ribose, pH 7.4, temperature not specified in the publication)
Storage: -20°C, 3 months, 64% loss of activity
Purification: partial